RPL7A
Organism: Homo sapiens

Complexes listed under this subunit:
TRBP containing complex (DICER, TRBP, AGO2, RPL7A, EIF6, MOV10): EIF6, RPL7A, TARBP2, MOV10, AGO2, DICER1 [CORUM, Compleat; PMID 17507929]